MNXR181669: aldehyde dehydrogenase [NAD(P)+]

Reaction: NADH (MNXM10) + 2 H(+) (MNXM1) + (5Z,8Z,11Z,14Z,17Z)-eicosapentaenoate (MNXM727959) = abieta-7,13-dien-18-al (MNXM490943) + NAD(+) (MNXM8) + H2O (WATER)
Mass and charge balanced.
Compounds:
- NADH (MNXM10; chebi:57945), C21H27N7O14P2, charge -2, SMILES NC(=O)C1=CN([C@@H]2O[C@H](COP(=O)([O-])OP(=O)([O-])OC[C@H]3O[C@@H](N4C=NC5=C4N=CN=C5N)[C@H](O)[C@@H]3O)[C@@H](O)[C@H]2O)C=CC1
- H(+) (MNXM1; mnx:PROTON), H, charge 1, SMILES [H+]
- (5Z,8Z,11Z,14Z,17Z)-eicosapentaenoate (MNXM727959; chebi:58562), C20H29O2, charge -1, SMILES CC/C=C\C/C=C\C/C=C\C/C=C\C/C=C\CCCC(=O)[O-]
- abieta-7,13-dien-18-al (MNXM490943; chebi:29509), C20H30O, charge 0, SMILES CC(C)C1=CC2=CC[C@@H]3[C@](C)(CCC[C@@]3(C)C=O)[C@H]2CC1
- NAD(+) (MNXM8; chebi:57540), C21H26N7O14P2, charge -1, SMILES NC(=O)C1=CC=C[N+]([C@@H]2O[C@H](COP(=O)([O-])OP(=O)([O-])OC[C@H]3O[C@@H](N4C=NC5=C4N=CN=C5N)[C@H](O)[C@@H]3O)[C@@H](O)[C@H]2O)=C1
- H2O (WATER; mnx:WATER), H2O, charge 0, SMILES [H]O[H]
EC numbers: 1.2.1.5 (aldehyde dehydrogenase [NAD(P)(+)])

The same reaction in each source database:
- ModelSEED rxn36350 (aldehyde dehydrogenase [NAD(P)+]; ALDEHYDE-DEHYDROGENASE-NADORNOP+-RXN.c.metaexp.5Z8Z11Z14Z17Z-EICOSAPENTAENOATE_CPD-8693_NAD_NADH; ALDH; aldehyde:NAD(P)+ oxidoreductase): H2O + NAD + Abietal = NADH + 2 H+ + Eicosapentaenoic acid
